Inhibition, Deiodinase 3 leads to Increased, Triiodothyronine (T3) in tissues
Key event relationship 1200, AOP-Wiki
Upstream event: Inhibition, Deiodinase 3
Downstream event: Increased, Triiodothyronine (T3) in tissues

Taxa (evidence): African clawed frog, fish (high), Amphibia (high), mammals (moderate)

Part of:
- Type III iodotyrosine deiodinase (DIO3) inhibition leading to altered amphibian metamorphosis (AOP 191)

Taxonomic applicability:
Taxonomic: According to the evaluation of the empirical taxonomic domain of applicability (tDOA) of an adverse outcome pathway network for thyroid hormone system disruption (THSD) by Haigis et al., 2023, the level of confidence for a linkage between DIO3 inhibition and altered thyroid hormone (TH) levels was considered high for fish and amphibians (Darras, 2021, Darras and Van Herck, 2012, Fini et al., 2007, Heijlen et al., 2014, Houbrechts et al., 2016, Mayasich et al., 2021, Mol et al., 1998, Noyes et al., 2011, Sanders et al., 1999, Thompson and Cline, 2016) and moderate for mammals (Darras, 2021, Darras and Van Herck, 2012, Hernandez et al., 2006, Ng et al., 2009, Olker et al., 2019). This was supported by structural protein conservation analysis by Lalone et al., 2018 and Haigis et al., 2023. Structural protein conservation of mammalian, fish, amphibian, reptilian and avian DIO3 was found compared to the human (Homo sapiens) protein target using the U.S. Environmental Protection Agency’s Sequence Alignment to Predict Across Species Susceptibility (SeqAPASS v6.0; seqapass.epa.gov/seqapass/) tool, while acknowledging the potential existence of interspecies differences in conservation. No empirical evidence linking DIO3 inhibition to THSD was found for reptiles and birds. It should be mentioned that although the level of DIO3 conservation between chicken and the human reference was relatively high, SeqAPASS did not predict DIO3 conservation for birds in general.

References:
Darras, V. M. (2021). Deiodinases: How nonmammalian research helped shape our present view. Endocrinology 162.
Darras, V. M., and Van Herck, S. L. J. (2012). Iodothyronine deiodinase structure and function: From ascidians to humans. J. Endocrinol. 215, 189–206.
Fini, J. B., Le Mevel, S., Turque, N., Palmier, K., Zalko, D., Cravedi, J. P., and Demeneix, B. A. (2007). An in vivo multiwell-based fluorescent screen for monitoring vertebrate thyroid hormone disruption. Environ. Sci. Technol. 41, 5908–5914.
Haigis A-C., Vergauwen L., LaLone C.A., Villeneuve D.L., O'Brien J.M., Knapen D. (2023). Cross-species applicability of an adverse outcome pathway network for thyroid hormone system disruption. Toxicol Sci. 195, 1-27.
Heijlen, M., Houbrechts, A. M., Bagci, E., Van Herck, S. L. J., Kersseboom, S., Esguerra, C. V., Blust, R., Visser, T. J., Knapen, D., and Darras, V. M. (2014). Knockdown of type 3 iodothyronine deiodinase severely perturbs both embryonic and early larval development in zebrafish. Endocrinology 155, 1547–1559.
Hernandez, A., Martinez, M. E., Fiering, S., Galton, V. A., and St. Germain, D. (2006). Type 3 deiodinase is critical for the maturation and function of the thyroid axis. J. Clin. Invest. 116, 476–484.
Houbrechts, A. M., Vergauwen, L., Bagci, E., Van houcke, J., Heijlen, M., Kulemeka, B., Hyde, D. R., Knapen, D., and Darras, V. M. (2016). Deiodinase knockdown affects zebrafish eye development at the level of gene expression, morphology and function. Mol. Cell. Endocrinol. 424, 81–93.
Lalone, C. A., Villeneuve, D. L., Doering, J. A., Blackwell, B. R., Transue, T. R., Simmons, C. W., Swintek, J., Degitz, S. J., Williams, A. J., and Ankley, G. T. (2018). Evidence for cross species extrapolation of mammalian-based high-throughput screening assay results. Environ. Sci. Technol. 52, 13960–13971.
Mayasich, S. A., Korte, J. J., Denny, J. S., Hartig, P. C., Olker, J. H., DeGoey, P., O’Flanagan, J., Degitz, S. J., and Hornung, M. W. (2021). Xenopus laevis and human type 3 iodothyronine deiodinase enzyme cross-species sensitivity to inhibition by ToxCast chemicals. Toxicol. In Vitro 73, 105141.
Mol, K. A., Van Der Geyten, S., Burel, C., Kühn, E. R., Boujard, T., and Darras, V. M. (1998). Comparative study of iodothyronine outer ring and inner ring deiodinase activities in five teleostean fishes. Fish Physiol. Biochem. 18, 253–266.
Ng, L., Hernandez, A., He, W., Ren, T., Srinivas, M., Michelle, M., Galton, V. A., St Germain, D. L., and Forrest, D. (2009). A protective role for type 3 deiodinase, a thyroid hormone-inactivating enzyme, in cochlear development and auditory function. Endocrinology 150, 1952–1960.
Noyes, P. D., Hinton, D. E., and Stapleton, H. M. (2011). Accumulation and debromination of decabromodiphenyl ether (BDE-209) in juvenile fathead minnows (Pimephales promelas) induces thyroid disruption and liver alterations. Toxicol. Sci. 122, 265–274.
Olker, J. H., Korte, J. J., Denny, J. S., Hartig, P. C., Cardon, M. C., Knutsen, C. N., Kent, P. M., Christensen, J. P., Degitz, S. J., and Hornung, M. W. (2019). Screening the ToxCast phase 1, phase 2, and e1k chemical libraries for inhibitors of iodothyronine deiodinases. Toxicol. Sci. 168, 430–442.
Sanders, J. P., Van der Geyten, S., Kaptein, E., Darras, V. M., Kühn, E. R., Leonard, J. L., and Visser, T. J. (1999). Cloning and characterization of type III iodothyronine deiodinase from the fish Oreochromis niloticus. Endocrinology 140, 3666–3673.
Thompson, C. K., and Cline, H. T. (2016). Thyroid hormone acts locally to increase neurogenesis, neuronal differentiation, and dendritic arbor elaboration in the tadpole visual system. J. Neurosci. 36, 10356–10375.